WNT signaling pathway in CMTC
Cribriform morular thyroid carcinoma: Clinicopathological and molecular basis for both a preventive and therapeutic approach for a rare tumor (Review). Soledad Cameselle-García, et al. Oncol Rep. 2024 Sep;52(3). PMC11292300, F2

Schematic representation of the WNT signaling pathway in CMTC. (A) In normal thyroid cells, the canonical (β-catenin-dependent) WNT signaling is in the ‘off’ state because the APC protein, together with the scaffolding protein Axin, serine/threonine kinases CK1 and GSK3β, and β-catenin, form a ‘destruction complex’ that phosphorylates β-catenin, thus promoting its ubiquitination and proteasomal degradation. (B) In CMTC cells, different somatic mutations in APC, CTNNB1 and/or AXIN1 genes alter the destruction complex, impairing β-catenin phosphorylation and degradation in the proteasome. β-catenin accumulates in the cytoplasm and subsequently translocates to the nucleus, where it binds to the TCF/LEF family to activate the transcription of target genes involved in proliferation and loss of differentiation, such as MYC and CCND1. (C) Localization of β-catenin in CMTC. Tumor cells (right) show characteristic nuclear and cytoplasmic positivity for β-catenin, while non-tumor cells (left) show membrane positivity with discrete cytoplasmic immunostaining (original magnification, ×400). CMTC, cribriform morular thyroid carcinoma; TCF/LEF, T-cell factor/lymphoid enhancer factor; CCND1, cyclin D1; APC, APC regulator of WNT signaling pathway; CK1, casein kinase 1; GSK3β, glycogen synthase kinase 3β; DVL, disheveled; CBP, cyclic adenosine monophosphate responsive element binding protein 1 binding protein; LRP5/6, low-density lipoprotein receptor-related protein 5/6

Automatic matches of the figure's words to Homo sapiens gene names (unchecked): APC, AXIN1, CTNNB1, GSK3B, MYC, CCND1
